TrkA, TrkB, and TrkC isoform expression and activation
Trk Receptor Expression and Inhibition in Neuroblastomas. Garrett M. Brodeur, et al. Clin Cancer Res. ;15(10):3244-3250. PMC4238907, F2

TrkA, TrkB, and TrkC isoform expression and activation. The major isoforms of Trk receptors are the result of alternative splicing. A, activation of TrkA-I (neuronal) or TrkA-II (nonneuronal) isoforms by NGF leads to TrkA activation and signaling, ultimately resulting in survival and neuronal differentiation. In the absence of ligand, alternative pathways are activated leading to apoptosis. The TrkA-III isoform is constitutively active, ligand independent, and promotes survival mainly through the PI3K-AKT pathway. B, there are two full-length TrkB isoforms containing an intact kinase domain, and they are activated in neuroblastomas by endogenous expression of BDNF. There are at least two major subtypes of truncated, kinase-deficient TrkB receptor. One is truncated just beyond the transmembrane domain (TrkB-T1), and the other is slightly longer and includes the SHC binding site (TrkB-SHC). Both contain the ligand binding site, so they may inhibit activation either by competing for ligand binding or by forming functionally inactive heterodimers with full-length TrkB. C, there are two major kinase-active TrkC isoforms that have different C-termini. Signaling from exogenous NT3 promotes survival and differentiation. There are at least four truncated isoforms that lack an intact kinase domain, although the isoform TrkC-T1 is predominant. All are thought to function as decoy receptors by mechanisms similar to the truncated TrkB receptors.

Automatic matches of the figure's words to Homo sapiens gene names (unchecked): MAPK11, MAPK3, PIK3CA, PIK3R4, MAPK14, MAPK12, MAPK13, MAPK8, BDNF, PIK3CD, PIK3CG, PIK3R3, NGF, MAPK9, MAPK10, PIK3R6, SORT1, PIK3CB, MAPK1, PIK3R5
